Caption: Overview of mitochondrial dysfunction in diabetic retinopathy. In a hyperglycemic state, excess superoxide (O2−) is produced due to increased ETC activity. This is partly attributed to NADH overload and NAD+ depletion. NAD+ is depleted through several pathways, including the Krebs (TCA) cycle and the polyol pathway, as sorbitol is converted to fructose while consuming NAD+. Superoxide production from ETC overload inhibits glycolysis by suppressing GAPDH, thereby diverting glucose metabolism to alternative pathways. The hexosamine pathway converts glucose to UDP-GlcNAc. Glucosamine, one of the intermediates of this pathway, produces hydrogen peroxide, which inhibits ETC function. Overall, excess glucose triggers a cascade that impairs the ETC, thereby exacerbating ROS production as excess electrons are used to convert oxygen into superoxide. (Solid depict direct interactions. Dashed arrows depict multi-step pathways. Curved, faded arrows depict associated reactions). Created in BioRender. Tuli, N. (2025) https://BioRender.com/s74na4d
Paper: The Central Role of Oxidative Stress in Diabetic Retinopathy: Advances in Pathogenesis, Diagnosis, and Therapy. Nicolas Tuli, et al. Diagnostics (Basel). 2026 Feb;16(3). PMC12896838, F4
Pathway figure: Mitochondrial dysfunction in diabetic retinopathy
